Strap (serine/threonine kinase receptor associated protein)
Mus musculus, PhosphoSitePlus regulatory sites

Protein type: Adaptor/scaffold; RNA splicing; UBIQUITIN LIGASE; Ubiquitin ligase
UniProt: Q9Z1Z2

Modified sites with a known effect (1):
- S188 phosphorylation: NFNMSVSsMEYIPEG | function: activity, induced | process: apoptosis, induced; transcription, induced; signaling pathway regulation | note: induces apoptosis through Ask1, TGF-beta, p53 and PI3K/PDK1 signaling pathways | PMID 25485581
